Glycerophospholipid metabolism in Aster yellows witches'-broom phytoplasma (strain AYWB)

Class: Membrane lipid metabolism

Member: Glycerol-3-phosphate dehydrogenase [NAD(P)+], gene gpsA (AYWB_480), UniProt Q2NIZ6, EC 1.1.1.94
  dihydroxyacetone phosphate + NADH + H(+) => sn-glycerol 3-phosphate + NAD(+) [RHEA:11092]
  dihydroxyacetone phosphate + NADPH + H(+) => sn-glycerol 3-phosphate + NADP(+) [RHEA:11096]
  Location: Cytoplasm
  Function: Catalyzes the reduction of the glycolytic intermediate dihydroxyacetone phosphate (DHAP) to sn-glycerol 3-phosphate (G3P), the key precursor for phospholipid synthesis.
  Evidence for the pathway: by sequence model
